(5-chloro-1H-pyrrole-2-carbonyl)-[peptidyl-carrier protein] (cpd42712) in ModelSEED biochemistry

Formed in:
- O2 + Cl- + FADH2 + (1H-pyrrole-2-carbonyl)-[peptidyl-carrier protein] <=> 2 H2O + FAD + (5-chloro-1H-pyrrole-2-carbonyl)-[peptidyl-carrier protein] (rxn54084)
Consumed in:
- O2 + Cl- + FADH2 + (5-chloro-1H-pyrrole-2-carbonyl)-[peptidyl-carrier protein] <=> 2 H2O + FAD + (4,5-dichloro-1H-pyrrole-2-carbonyl)-[peptidyl-carrier protein] (rxn54085)